Corynebactin (cpd08998) in ModelSEED biochemistry

formula C39H42N6O18, charge 0, mass 882.0; SMILES C[C@H]1OC(=O)[C@@H](NC(=O)CNC(=O)c2cccc(O)c2O)[C@@H](C)OC(=O)[C@@H](NC(=O)CNC(=O)c2cccc(O)c2O)[C@@H](C)OC(=O)[C@H]1NC(=O)CNC(=O)c1cccc(O)c1O; InChIKey RCQTVEFBFUNTGM-BDVHUIKKSA-N

Synonyms: 2,3-dihydroxybenzoate-glycine-threonine trimeric ester; Bacillibactin; N,N',N''-{[(2R,3S,6R,7S,10R,11S)-2,6,10-trimethyl-4,8,12-trioxo-1,5,9-trioxacyclododecane-3,7,11-triyl]tris[imino(2-oxoethane-2,1-diyl)]}tris(2,3-dihydroxybenzamide); bacillibactin

KEGG C12219; MetaCyc CPD-9984; ChEBI 31432

Formed in:
- 6 ATP + 3 Glycine + 3 L-Threonine + 3 2,3-Dihydroxybenzoate <=> 3 H2O + 6 PPi + 6 AMP + 3 H+ + Corynebactin (rxn25527)
- 3 DHB-glycyl-arginyl-DhbF <=> Corynebactin + 3 ACP (rxn46115)